Reaction catalysed:
- lathosterol = 5alpha-cholest-8-en-3beta-ol
Rhea reactions: lathosterol = 5alpha-cholest-8-en-3beta-ol (RHEA:15281)
Pathways recorded on its proteins:
- Steroid biosynthesis; cholesterol biosynthesis (5)
- Steroid biosynthesis; sterol biosynthesis (2)

Swiss-Prot proteins (7 in 7 organisms):
- Arabidopsis thaliana (Mouse-ear cress): At1g20050 (O48962)
- Cavia porcellus (Guinea pig): EBP (Q60490)
- Dictyostelium discoideum (Social amoeba): ebp (Q55E32)
- Homo sapiens (Human): EBP (Q15125)
- Mus musculus (Mouse): Ebp (P70245)
- Oryza sativa subsp. japonica (Rice): Os01g0103600 (Q9FTZ2)
- Rattus norvegicus (Rat): Ebp (Q9JJ46)

This is EC 5.3.3.5, cholestenol Delta-isomerase.
Class: Isomerases (EC 5.-.-.-) > Intramolecular oxidoreductases (EC 5.3.-.-) > Transposing C=C bonds (EC 5.3.3.-)
